Variant: LIG1 mutation
KEGG variant 3978v1, Homo sapiens
Type: Loss of function
Gene: LIG1  DNA ligase 1 isoform 1

Variations
* mutations; OmimVar: 126391

Networks
* Base excision repair (nt06504)
* DNA replication (nt06509)

Diseases
* Immunodeficiency associated with DNA repair defects (H00094)

References
* Maffucci P et al. Biallelic mutations in DNA ligase 1 underlie a spectrum of immune deficiencies. J Clin Invest 128:5489-5504 (2018) PMID:30395541
